Automatic matches of the figure's words to Homo sapiens gene names (unchecked): C1QB, C1R, C1QA, C1QC, C1S, CXCL1, CXCL2, CXCL10, CXCL9, CXCL6, CXCL11, CXCL5, CXCL14, CXCL3, CXCL8, PF4, PPBP, CXCL12, CXCL13, C5, C7, C8B, C8G, C9, C6, C8A

Caption: Donor specific antibodies (DSA) bind to donor human leukocyte antigen (HLA) on endothelial cells and initiate complement activation via the classical pathway, leading to complement deposition, local C3a/C5a production, and MAC formation. The latter causes non-canonical NF-κB signaling that initiates a pro-inflammatory gene program, enhancing recruitment of alloreactive T cells and development of vascular injury.
Paper: Complement and Transplantation: From New Mechanisms to Potential Biomarkers and Novel Treatment Strategies. Julian K. Horwitz, et al. Clin Lab Med. ;39(1):31-43. PMC6361534, Figure 4
Pathway figure: Mechanisms through which complement modulates antibody-mediated rejection
